Glucose-1-phosphate metabolism
Organism: Saccharomyces cerevisiae. WikiPathways WP260.
Classified as: glucose utilization pathway; glucose conversion pathway; glycogen biosynthetic pathway

Glycogen, a branched polymer of glucose, is a storage molecule whose accumulation is under rigorous control in many cells. In Saccharomyces cerevisiae, glycogen biosynthesis involves three processes: nucleation, elongation, and branching (also known as ramification). The formation of glycogen begins when either Glg1p or Glg2p uses UDP-glucose to self-glucosylate to produce a short alpha (1,4)-glucosyl chain covalently attached to one of their internal tyrosine residues. After the self-glucosylation of Glg1p or Glg2p, glycogen synthase is able to extend the linear alpha (1,4)-glucosyl chains of glycogen by catalyzing the formation of alpha (1,4)-glucosidic bonds from UDP- glucose at the non-reducing ends. Branches can be added into the glycogen molecule by Glc3p, which is the glycogen branching enzyme (EC:2.4.1.18) in S. cerevisiae.

How the pathway is wired (the order is not curated; it follows the arrows of the diagram):
1. glucose-6-phosphate is converted to glucose-1-phosphate (catalysed by (PGM1, PGM2))
2. glucose-1-phosphate + UTP is converted to UDP-D-glucose + pyrophosphate (catalysed by (YHL012W, UGP1))
3. glucose-1-phosphate + H₂O is converted to beta-D-Glucose + phosphate
4. UDP-D-glucose is converted to (1,4-alpha-D-glucosyl)n - R + UDP
5. (1,4-alpha-D-glucosyl)n - R + UDP-D-glucose is converted to (1,4-alpha-D-Glucosyl)n+1 - R + UDP
6. (1,4-alpha-D-Glucosyl)n+1 - R + UDP-D-glucose is converted to a glucosylated glycogenin + UDP (catalysed by (GSY2, GSY1))
7. a glucosylated glycogenin is converted to Glycogen (catalysed by GLC3)
8. beta-D-Glucose is converted to fructose
9. beta-D-Glucose + NADP is converted to delta-Glucono-delta-lactone + NADPH

Members (7): YHL012W, PGM1, GSY2, UGP1, GSY1, PGM2, GLC3

Compounds: UTP (CHEBI:46398), UDP-D-glucose (CHEBI:46229), H₂O (CHEBI:15377), NADP (CHEBI:44409), beta-D-Glucose (CHEBI:15903), delta-Glucono-delta-lactone (CHEBI:16217), glucose-1-phosphate (CHEBI:16077), Glycogen (CHEBI:28087), pyrophosphate (CAS 2466-09-3), (1,4-alpha-D-glucosyl)n - R (CHEBI:15444), a glucosylated glycogenin, fructose (CAS 7776-48-9), glucose-6-phosphate (CHEBI:75150), UDP (CHEBI:17659), NADPH (CAS 53-57-6), phosphate (CAS 14265-44-2), (1,4-alpha-D-Glucosyl)n+1 - R (CHEBI:28102)

Notes on components:
- (1,4-alpha-D-glucosyl)n - R: R = a glycogenin
- (1,4-alpha-D-Glucosyl)n+1 - R: R = a glycogenin
References:
- François J et al. (2001) Reserve carbohydrates metabolism in the yeast Saccharomyces cerevisiae. FEMS Microbiol Rev. PMID 11152943
- Farkas I et al. (1991) Two glycogen synthase isoforms in Saccharomyces cerevisiae are coded by distinct genes that are differentially controlled. J Biol Chem. PMID 1908457
- Mu J et al. (1996) Initiation of glycogen synthesis in yeast. Requirement of multiple tyrosine residues for function of the self-glucosylating Glg proteins in vivo. J Biol Chem. PMID 8900126
- Thon VJ et al. (1992) Coordinate regulation of glycogen metabolism in the yeast Saccharomyces cerevisiae. Induction of glycogen branching enzyme. J Biol Chem. PMID 1634552